MNXR164462: reaction in the MetaNetX namespace

Reaction: an acyl-phosphate-[fatty acid-binding protein] + ADP = an acyl-[fatty acid-binding protein] + ATP
Not balanced or not checked.
Compounds:
- an acyl-phosphate-[fatty acid-binding protein] (MNXM1096751; metacycM:Acyl-PO4-FAKB)
- ADP (MNXM40333; chebi:456216), C10H12N5O10P2, charge -3, SMILES NC1=NC=NC2=C1N=CN2[C@@H]1O[C@H](COP(=O)([O-])OP(=O)([O-])[O-])[C@@H](O)[C@H]1O
- an acyl-[fatty acid-binding protein] (MNXM1096804; metacycM:Fatty-Acid-FAKB)
- ATP (MNXM3; chebi:30616), C10H12N5O13P3, charge -4, SMILES NC1=NC=NC2=C1N=CN2[C@@H]1O[C@H](COP(=O)([O-])OP(=O)([O-])OP(=O)([O-])[O-])[C@@H](O)[C@H]1O

The same reaction in each source database:
- MetaCyc RXN-19809: ATP + an acyl-[fatty acid-binding protein] => ADP + an acyl-phosphate-[fatty acid-binding protein]
